2-chloro-2-(2-chloro-5-oxofuran-2-yl)acetate (cpd33580) in ModelSEED biochemistry

formula C6H3Cl2O4, charge -1, mass 209.993; SMILES O=C1C=CC(Cl)(C(Cl)C(=O)[O-])O1; InChIKey SDQUHKGJIQHYHQ-UHFFFAOYSA-M

MetaCyc CPD-18476

Consumed in:
- 2-chloro-2-(2-chloro-5-oxofuran-2-yl)acetate => H+ + 2,3-dichloro-cis,cis-muconate (rxn41454)
- 2-chloro-2-(2-chloro-5-oxofuran-2-yl)acetate <=> H+ + Cl- + 5-chloro-4-carboxymethylene-but-2-en-4-olide (rxn48533)